2-Trimethylaminoethylphosphonate (cpd03876) in ModelSEED biochemistry

formula C5H14NO3P, charge 0, mass 166.0; SMILES C[N+](C)(C)CCP(=O)([O-])O; InChIKey VCANKBLUHKRQLL-UHFFFAOYSA-N

Synonyms: N,N,N-trimethyl-2-phosphonoethanaminium; N-Trimethyl-2-aminoethylphosphonate; TMAEP; [(2-trimethyl)aminoethyl]phosphonate; [(2-trimethyl)aminoethyl]phosphonic acid; [2-(trimethylamino)ethyl]phosphonate

KEGG C06459; MetaCyc CPD-22922; ChEBI 149625; BiGG ntm2amep

Formed in:
- PPi + CMP-2-trimethylaminoethylphosphonate => CTP + 2-Trimethylaminoethylphosphonate (rxn01885, EC 2.7.7.15)
- 2-Dimethylaminoethylphosphonate + Activated methyl group <=> 2-Trimethylaminoethylphosphonate (rxn06185)
Consumed in:
- O2 + 2-Oxoglutarate + 2-Trimethylaminoethylphosphonate => CO2 + Succinate + [(1R)-1-hydroxy-2-(trimethylamino)ethyl]phosphonate (rxn48679)